tocopherol C-methyltransferase
Rhea reaction RHEA:38091

Enzyme classification: EC 2.1.1.95, tocopherol C-methyltransferase
Equation: delta-tocotrienol + S-adenosyl-L-methionine = beta-tocotrienol + S-adenosyl-L-homocysteine + H(+)
Left side:
- delta-tocotrienol [δ-tocotrienol]: CHEBI:33276; formula C27H40O2, charge 0; SMILES CC(C)=CCC/C(C)=C/CC/C(C)=C/CC[C@]1(C)CCc2cc(O)cc(C)c2O1
- S-adenosyl-L-methionine [S-adenosyl-L-methionine zwitterion]: CHEBI:59789; formula C15H23N6O5S, charge 1; SMILES C[S+](CC[C@H]([NH3+])C(=O)[O-])C[C@H]1O[C@@H](n2cnc3c(N)ncnc32)[C@H](O)[C@@H]1O
Right side:
- beta-tocotrienol [β-tocotrienol]: CHEBI:33275; formula C28H42O2, charge 0; SMILES CC(C)=CCC/C(C)=C/CC/C(C)=C/CC[C@]1(C)CCc2c(C)c(O)cc(C)c2O1
- S-adenosyl-L-homocysteine [S-adenosyl-L-homocysteine zwitterion]: CHEBI:57856; formula C14H20N6O5S, charge 0; SMILES Nc1ncnc2c1ncn2[C@@H]1O[C@H](CSCC[C@H]([NH3+])C(=O)[O-])[C@@H](O)[C@H]1O
- H(+) [hydron]: CHEBI:15378; formula H, charge 1; SMILES [H+]
Reaction SMILES (left to right): CC(C)=CCC/C(C)=C/CC/C(C)=C/CC[C@]1(C)CCC2=C/C(O)=C/C(C)=C\2O1.C[S+](CC[C@H]([NH3+])C(=O)[O-])C[C@H]1O[C@@H](N2C=NC3=C2N=CN=C3N)[C@H](O)[C@@H]1O>>CC(C)=CCC/C(C)=C/CC/C(C)=C/CC[C@]1(C)CCC2=C(C)/C(O)=C/C(C)=C\2O1.NC1=NC=NC2=C1N=CN2[C@@H]1O[C@H](CSCC[C@H]([NH3+])C(=O)[O-])[C@@H](O)[C@H]1O.[H+]
Status: approved, chemically balanced.
Gene Ontology function: GO:0050342 tocopherol C-methyltransferase activity

Enzymes curated in Swiss-Prot (2 proteins, 2 organisms):
- Arabidopsis thaliana (Mouse-ear cress): VTE4, Tocopherol O-methyltransferase, chloroplastic (Q9ZSK1; experimental; PMID:9851934)
- Oryza sativa subsp. japonica (Rice): VTE4, Probable tocopherol O-methyltransferase, chloroplastic (Q6ZIK0; by similarity)

Literature: PMID:22763462, PMID:12492478
